Relations of Homo sapiens HM13-IT1 in Comparative Toxicogenomics Database, through Pathway Commons

HM13-IT1 is affected by methylmercury chloride [PMID 28001369].